Organism: Homo sapiens
Source: DisGeNet, disease

Members (67):
1. ADCY5, ADCYAP1, ADORA2A, ADRB2, AGT, AKT1, AQP2, ATF3, AVP, AVPR2, BDKRB2, CAT, CBR1, CS, CYP2C9, DMD, EDN1, EPG5, EPO, FAS, FASLG, GRK2, HGF, HSPD1, HSPE1, IL1A, IL1B, IL4, IL6, ITGB1, LDHA, LPL, MAP3K5, MAPK1, MAPK11, MAPK14, MAPK3, MYBPC3, MYOT, NDUFS2, NDUFV2, NPPB, OLR1, PARP1, PDK2, PLN, POMC, PPARD, PPP1R1A, PRKAA2
2. PRKCE, PTGS1, PTGS2, RHOJ, SCO2, SGCB, SGCD, SOD2, STAT3, THPO, TLR2, TMEM70, TNF, TNNI3, TNNT2, TRIM63, YWHAH

Category: Cardiomyopathies, Primary